PhzF, Isomerase (MITE MITE0000347; uniprot Q51792, genpept AAC18905.1)

Organism: Pseudomonas fluorescens

Reaction 1: other. PhzF catalyzes the isomerization of (2 S,3 S)-2,3-dihydro-3-hydroxy anthranilic acid (DHHA) to (1 R,6 S)-6-amino-5-oxo-2-cyclohexene-1-carboxylic acid (AOCHC)
  N[C@H]1C(C(=O)O)=CC=C[C@@H]1O => N[C@@H]1C(=O)CC=C[C@H]1C(=O)O (PhzF catalyzes the isomerization of (2 S,3 S)-2,3-dihydro-3-hydroxy anthranilic acid (DHHA) to (1 R,6 S)-6-amino-5-oxo-2-cyclohexene-1-carboxylic acid (AOCHC))
  reaction SMARTS: [#6:1]1-[#6:5]=[#6:6]-[#6@:4](/[#8:10])-[#6@@:2](\[#7:11])-[#6:3]=1-[#6:7](=[#8:9])-[#8:8]>>[#6:1]1=[#6:5]-[#6:6]-[#6&H0:4](=[#8:10])-[#6@@:2](\[#7:11])-[#6@@:3]-1/[#6:7](=[#8:9])-[#8:8]
  Rhea 28182, EC 5.3.3.17
  evidence: Inference from genomic data and chemical structure, In vitro assay, Site-directed mutagenesis; doi:10.1038/s41598-017-06278-w

References: doi:10.1038/s41598-017-06278-w